SLAMF6: pathway-derived functional interactions
Reactome functional interaction network. Organism: Homo sapiens.

SLAMF6 is functionally linked, without direction, to [same complex, shared input] SH2D1A, SH2D1B.